MNXR144718: palmitoyl-lipoteichoic acid synthesis (n=24), linked, glucose substituted

Reaction: 24 UDP + Palmitoyllipoteichoic acid (n=24), linked, glucose substituted = 24 UDP-alpha-D-glucose + Palmitoyllipoteichoic acid (n=24), linked, unsubstituted
Not balanced or not checked.
Compounds:
- UDP (MNXM1102128; chebi:58223), C9H11N2O12P2, charge -3, SMILES O=C1C=CN([C@@H]2O[C@H](COP(=O)([O-])OP(=O)([O-])[O-])[C@@H](O)[C@H]2O)C(=O)N1
- Palmitoyllipoteichoic acid (n=24), linked, glucose substituted (MNXM8988; seedM:cpd15755)
- UDP-alpha-D-glucose (MNXM1364019; chebi:58885), C15H22N2O17P2, charge -2, SMILES O=C1C=CN([C@@H]2O[C@H](COP(=O)([O-])OP(=O)([O-])O[C@H]3O[C@H](CO)[C@@H](O)[C@H](O)[C@H]3O)[C@@H](O)[C@H]2O)C(=O)N1
- Palmitoyllipoteichoic acid (n=24), linked, unsubstituted (MNXM5882; seedM:cpd15746)
EC numbers: 2.4.1.52 (poly(glycerol-phosphate) alpha-glucosyltransferase)

The same reaction in each source database:
- ModelSEED rxn10298 (palmitoyl-lipoteichoic acid synthesis (n=24), linked, glucose substituted): 24 UDP-glucose + Palmitoyllipoteichoic acid (n=24), linked, unsubstituted = 24 UDP + Palmitoyllipoteichoic acid (n=24), linked, glucose substituted
